Pathway: pyridoxal 5'-phosphate biosynthesis
Organism: Pyrobaculum calidifontis (strain DSM 21063 / JCM 11548 / VA1)

Class: Cofactor biosynthesis

Member: Pyridoxal 5'-phosphate synthase subunit PdxS, gene pdxS (Pcal_0210), UniProt A3MSN0, EC 4.3.3.6
  aldehydo-D-ribose 5-phosphate + D-glyceraldehyde 3-phosphate + L-glutamine = pyridoxal 5'-phosphate + L-glutamate + phosphate + 3 H2O + H(+) [RHEA:31507]
  Evidence for the pathway: by sequence model
Member: Pyridoxal 5'-phosphate synthase subunit PdxT, gene pdxT (Pcal_0209), UniProt A3MSM9, EC 4.3.3.6, 3.5.1.2
  aldehydo-D-ribose 5-phosphate + D-glyceraldehyde 3-phosphate + L-glutamine = pyridoxal 5'-phosphate + L-glutamate + phosphate + 3 H2O + H(+) [RHEA:31507]
  L-glutamine + H2O = L-glutamate + NH4(+) [RHEA:15889]
  Evidence for the pathway: by sequence model
